Pathway figure: Control of Gene Expression via the Yeast CWI Pathway
Paper: Control of Gene Expression via the Yeast CWI Pathway. Ana Belén Sanz, et al. Int J Mol Sci. 2022 Feb;23(3):1791. PMC8836261, F3

Caption: Transcriptional activation mechanism for Rlm1-dependent genes. Under cell wall stress conditions, activated Slt2 phosphorylates Rlm1. Rlm1 interacts with SWI/SNF and probably the SAGA complexes to direct both to the promoters of CWI responsive genes. Upon recruitment, SAGA acetylates histone H3 and cooperates with SWI/SNF to locally alter nucleosome positioning at the MLP1 promoter, facilitating the binding of Rlm1 to its binding sites, previously occluded by positioned nucleosomes, in a two-step mechanism. Slt2, also attached to the DNA, interacts with RNA Pol II traveling along the coding region during transcriptional elongation. During elongation, ubiquitination of H2B by Rad6 at the coding region is necessary for H2B displacement in response to stress. The ubiquitin protease Ubp8 regulates deubiquitination of H2B and is recruited to the coding regions of CWI-responsive genes for maintaining appropriate levels of H2B ubiquitination.
